Type: synthetic organic, approved drug

Targets:
BCL2 apoptosis regulator [BCL2] (antagonist, selective; pKi 11.0; human; PMID 23291630)
Bcl-2-like 1 [BCL2L1] (antagonist; pKi 7.3; human; PMID 23291630)
Bcl-2-like 2 [BCL2L2] (antagonist; pKi 6.6; human; PMID 23291630)
MCL1 apoptosis regulator, BCL2 family member [MCL1] (antagonist; pKi 6.3; human; PMID 23291630)

Ligand: venetoclax